Regulon: NsrR regulon
Species: Shewanella sp ANA-3
Database: RegPrecise 3
Biological process: Nitrosative stress response
Effector: Nitric oxide
Regulator family: Rrf2
Regulator locus tag: Shewana3_0047
Regulog: NsrR - Shewanellaceae
Regulator type: Transcription factor
Regulation mode: repressor
Size: 7 genes in 5 operons
Method: comparative genomics reconstruction; positions are relative to the first gene's start codon

Regulated operons:
Operon nnrS2-nrfA
  Site: AAGTGCAATTATTATGAAGCT at -46 (score 4.5)
  nnrS2 (Shewana3_2362): NnrS protein involved in response to NO
  nrfA (Shewana3_2363): Nitrite reductase, cytochrome c(552)
Operon hmp
  Site: ACATTCATAAATAAAGCATGT at -33 (score 5.6)
  hmp (Shewana3_3174): Flavohemoprotein (Hemoglobin-like protein) (Flavohemoglobin) (Nitric oxide dioxygenase) (EC 1.14.12.17)
Operon nnrS
  Site: ACATTCATTTTATTTGCAGCT at -58 (score 5.4)
  nnrS (Shewana3_2587): NnrS protein involved in response to NO
Operon dnrN
  Site: AGCTGCAAATATTATGCATGT at -49 (score 5.6)
  dnrN (Shewana3_0397): Nitric oxide-dependent regulator DnrN or NorA
Operon hcp-hcr
  Site: ACATGCAAAAATAAAGCATGA at -42 (score 5.4)
  hcp (Shewana3_3011): Hydroxylamine reductase (EC 1.7.-.-)
  hcr (Shewana3_3010): NADH oxidoreductase hcr (EC 1.-.-.-)
